Epithelial Mesenchymal Transition leads to Collagen Deposition
Key event relationship 1779, AOP-Wiki
Upstream event: Epithelial Mesenchymal Transition
Downstream event: Collagen Deposition

Part of:
- Peroxisome proliferator-activated receptors γ inactivation leading to lung fibrosis (AOP 206)